EC 2.7.1.1: hexokinase

Other names: hexokinase type I; hexokinase type II; hexokinase type III; hexokinase type IV (glucokinase)
Class: Transferases (EC 2.-.-.-) > Transferring phosphorus-containing groups (EC 2.7.-.-) > Phosphotransferases with an alcohol group as acceptor (EC 2.7.1.-)
Reaction catalysed:
- a D-hexose + ATP = a D-hexose 6-phosphate + ADP + H(+)
Rhea reactions: D-glucosamine + ATP = D-glucosamine 6-phosphate + ADP + H(+) (RHEA:10948); D-mannose + ATP = D-mannose 6-phosphate + ADP + H(+) (RHEA:11028); D-fructose + ATP = D-fructose 6-phosphate + ADP + H(+) (RHEA:16125); D-glucose + ATP = D-glucose 6-phosphate + ADP + H(+) (RHEA:17825); a D-hexose + ATP = a D-hexose 6-phosphate + ADP + H(+) (RHEA:22740)
Comments:
- D-glucose, D-mannose, D-fructose, sorbitol and D-glucosamine can act as acceptors.
- ITP and dATP can act as donors.
Pathways recorded on its proteins:
- Carbohydrate metabolism; hexose metabolism (58)
- Carbohydrate degradation; glycolysis; D-glyceraldehyde 3-phosphate and glycerone phosphate from D-glucose (58)

Swiss-Prot proteins (58 in 27 organisms):
- Arabidopsis thaliana (Mouse-ear cress): HXK1 (Q42525), HXK2 (P93834), HXK3 (Q9LPS1), At3g20040 (Q56XE8), At1g47840 (Q9FZG4), At4g37840 (Q9T071)
- Aspergillus fumigatus (strain ATCC MYA-4609 / CBS 101355 / FGSC A1100 / Af293) (Neosartorya fumigata): hxkA (Q4U3Y2)
- Aspergillus nidulans (strain FGSC A4 / ATCC 38163 / CBS 112.46 / NRRL 194 / M139) (Emericella nidulans): hxkA (P80581)
- Aspergillus niger: glkA (Q92407)
- Bos taurus (Bovine): HK1 (P27595)
- Brugia malayi (Filarial nematode worm): Bm4678 (A0A0K0JFP3)
- Candida albicans (strain SC5314 / ATCC MYA-2876) (Yeast): HXK1 (Q59RW5), HXK2 (P83776)
- Drosophila melanogaster (Fruit fly): Hex-T (Q9NFT7)
- Equus caballus (Horse): HK2 (A2PYL6)
- Equus grevyi (Grevy's zebra): HK2 (A2PYL8)
- Equus zebra (Mountain zebra): HK2 (A2PYL7)
- Homo sapiens (Human): HKDC1 (Q2TB90), HK1 (P19367), HK2 (P52789), HK3 (P52790), GCK (P35557)
- Kluyveromyces lactis (strain ATCC 8585 / CBS 2359 / DSM 70799 / NBRC 1267 / NRRL Y-1140 / WM37) (Yeast) (Candida sphaerica): GLK1 (Q6CUZ3), RAG5 (P33284)
- Mus musculus (Mouse): Hkdc1 (Q91W97), Hk1 (P17710), Hk2 (O08528), Hk3 (Q3TRM8), Gck (P52792)
- Nicotiana tabacum (Common tobacco): HXK1 (Q9SEK2), HXK2 (Q6Q8A5)
- Oryza sativa subsp. japonica (Rice): HXK10 (Q2KNB5), HXK1 (Q8LH82), HXK2 (Q2KNB9), HXK3 (Q2KNB4), HXK4 (Q6Z398), HXK5 (Q5W676), HXK6 (Q8LQ68), HXK7 (Q1WM16), HXK8 (Q1WM15), HXK9 (Q2KNB7)
- Plasmodium falciparum: HK (Q02155)
- Pongo abelii (Sumatran orangutan) (Pongo pygmaeus abelii): HK1 (Q5RC71)
- Rattus norvegicus (Rat): Hk1 (P05708), Hk2 (P27881), Hk3 (P27926), Gck (P17712)
- Saccharomyces cerevisiae (strain ATCC 204508 / S288c) (Baker's yeast): HXK1 (P04806), HXK2 (P04807)
- Schistosoma mansoni (Blood fluke): Q26609
- Schizosaccharomyces pombe (strain 972 / ATCC 24843) (Fission yeast): hxk1 (Q09756), hxk2 (P50521)
- Schwanniomyces occidentalis (Yeast) (Debaryomyces occidentalis): HXK (P50506)
- Solanum tuberosum (Potato): HXK1 (O64390), HXK2 (Q9SQ76)
- Spinacia oleracea (Spinach): HXK1 (Q9SEK3)
- Sus scrofa (Pig): HK2 (Q1W674)
- Toxoplasma gondii: HXK (Q969A8)
